MNXR145635: glycogen phosphorylase

Reaction: maltopentaose + phosphate = alpha-maltotetraose + alpha-D-glucose 1-phosphate
Mass and charge balanced.
Compounds:
- maltopentaose (MNXM1092277; chebi:62006), C30H52O26, charge 0, SMILES O=C[C@H](O)[C@@H](O)[C@H](O[C@H]1O[C@H](CO)[C@@H](O[C@H]2O[C@H](CO)[C@@H](O[C@H]3O[C@H](CO)[C@@H](O[C@H]4O[C@H](CO)[C@@H](O)[C@H](O)[C@H]4O)[C@H](O)[C@H]3O)[C@H](O)[C@H]2O)[C@H](O)[C@H]1O)[C@H](O)CO
- phosphate (MNXM9; chebi:43474), HO4P, charge -2, SMILES [H]OP(=O)([O-])[O-]
- alpha-maltotetraose (MNXM1104617; chebi:61988), C24H42O21, charge 0, SMILES OC[C@H]1O[C@H](O[C@H]2[C@H](O)[C@@H](O)[C@@H](O[C@H]3[C@H](O)[C@@H](O)[C@@H](O[C@H]4[C@H](O)[C@@H](O)[C@@H](O)O[C@@H]4CO)O[C@@H]3CO)O[C@@H]2CO)[C@H](O)[C@@H](O)[C@@H]1O
- alpha-D-glucose 1-phosphate (MNXM1364214; chebi:58601), C6H11O9P, charge -2, SMILES O=P([O-])([O-])O[C@H]1O[C@H](CO)[C@@H](O)[C@H](O)[C@H]1O
EC numbers: 2.4.1.1 (glycogen phosphorylase)

The same reaction in each source database:
- SABIO-RK 6523: Phosphate + Maltopentaose = alpha-D-Glucose 1-phosphate + Maltotetraose
